Pathway figure: General Hippo signaling pathway
Paper: New Horizons in Cancer Progression and Metastasis: Hippo Signaling Pathway. Murali R. Kuracha, et al. Biomedicines. 2024 Nov;12(11). PMC11591698, F1
Text mining of the figure suggests these Homo sapiens genes: PATJ, AMOT, CTNNB1, CD44, NF2, MST1, RHO, SAV1, LATS2, LATS1, PTPN14, SCRIB, TEAD4, TEAD2, TEAD3, TEAD1, LPA

Caption: Schematic representation of the general Hippo signaling pathway. The canonical Hippo pathway, activated by GPCR agonists/antagonists and other external stimuli, inhibits cell proliferation and regulates tissue homeostasis. Key upstream components—NF2, MST kinases, SAV1, and MOB adaptor proteins—phosphorylate LATS/NDR. Activated LATS phosphorylates YAP/TAZ, preventing their nuclear entry and promoting 14-3-3-mediated proteasomal degradation in the cytoplasm. Additionally, non-canonical cadherins and tight-junction proteins regulate the Hippo pathway through YAP/TAZ phosphorylation. AMOT, ZO-1/2, and others also phosphorylate YAP to control its cytoplasmic exclusion and activity. Dysregulation of the Hippo pathway leads to YAP-mediated nuclear transcription initiation via TEAD-mediated gene expression
